Reaction catalysed:
- D-glyceraldehyde 3-phosphate + pyruvate + H(+) = 1-deoxy-D-xylulose 5-phosphate + CO2
Rhea reactions: D-glyceraldehyde 3-phosphate + pyruvate + H(+) = 1-deoxy-D-xylulose 5-phosphate + CO2 (RHEA:12605)
Cofactors recorded on its proteins: Mg(2+) (524), thiamine diphosphate (524)
Pathways recorded on its proteins:
- Metabolic intermediate biosynthesis; 1-deoxy-D-xylulose 5-phosphate biosynthesis; 1-deoxy-D-xylulose 5-phosphate from D-glyceraldehyde 3-phosphate and pyruvate (524)

Swiss-Prot proteins (524 in 512 organisms):
- Acaryochloris marina (strain MBIC 11017): dxs (B0C8J3)
- Acidobacterium capsulatum (strain ATCC 51196 / DSM 11244 / BCRC 80197 / JCM 7670 / NBRC 15755 / NCIMB 13165 / 161): dxs (C1F3C4)
- Acidovorax ebreus (strain TPSY) (Diaphorobacter sp. (strain TPSY)): dxs (B9MEU8)
- Acidovorax sp. (strain JS42): dxs (A1W4U9)
- Acinetobacter baumannii (strain AYE): dxs (B0V710)
- Acinetobacter baumannii (strain SDF): dxs (B0VQB8)
- Acinetobacter baylyi (strain ATCC 33305 / BD413 / ADP1): dxs (Q6F7N5)
- Actinobacillus pleuropneumoniae serotype 3 (strain JL03): dxs (B0BSL0)
- Actinobacillus pleuropneumoniae serotype 5b (strain L20): dxs (A3MYS9)
- Actinobacillus pleuropneumoniae serotype 7 (strain AP76): dxs (B3H050)
- Aeromonas hydrophila subsp. hydrophila (strain ATCC 7966 / DSM 30187 / BCRC 13018 / CCUG 14551 / JCM 1027 / KCTC 2358 / NCIMB 9240 / NCTC 8049): dxs (A0KNF9)
- Aeromonas salmonicida (strain A449): dxs (A4SJP9)
- Agrobacterium fabrum (strain C58 / ATCC 33970) (Agrobacterium tumefaciens (strain C58)): dxs (Q8UHD7)
- Albidiferax ferrireducens (strain ATCC BAA-621 / DSM 15236 / T118) (Rhodoferax ferrireducens): dxs (Q21UG7)
- Alcanivorax borkumensis (strain ATCC 700651 / DSM 11573 / NCIMB 13689 / SK2): dxs (Q0VMI4)
- Aliarcobacter butzleri (strain RM4018) (Arcobacter butzleri): dxs (A8EWN0)
- Aliivibrio fischeri (strain ATCC 700601 / ES114) (Vibrio fischeri): dxs (Q5E6Z0)
- Aliivibrio fischeri (strain MJ11) (Vibrio fischeri): dxs (B5FBG6)
- Aliivibrio salmonicida (strain LFI1238) (Vibrio salmonicida (strain LFI1238)): dxs (B6EIA7)
- Alkalilimnicola ehrlichii (strain ATCC BAA-1101 / DSM 17681 / MLHE-1): dxs (Q0A8V7)
- Alkaliphilus oremlandii (strain OhILAs) (Clostridium oremlandii (strain OhILAs)): dxs (A8MFI7)
- Alteromonas mediterranea (strain DSM 17117 / CIP 110805 / LMG 28347 / Deep ecotype): dxs (B4RVY8)
- Anaeromyxobacter dehalogenans (strain 2CP-C): dxs (Q2IPZ2)
- Anaeromyxobacter dehalogenans (strain ATCC BAA-258 / DSM 21875 / 2CP-1): dxs (B8JFY1)
- Anaeromyxobacter sp. (strain Fw109-5): dxs (A7H9E8)
- Anaeromyxobacter sp. (strain K): dxs (B4UHF5)
- Aquifex aeolicus (strain VF5): dxs (O67036)
- Arabidopsis thaliana (Mouse-ear cress): DXS (Q38854)
- Aromatoleum aromaticum (strain DSM 19018 / LMG 30748 / EbN1) (Azoarcus sp. (strain EbN1)): dxs (Q5P228)
- Arthrobacter sp. (strain FB24): dxs (A0JVG9)
- Azoarcus olearius: dxs (A1K4R0)
- Azobacteroides pseudotrichonymphae genomovar. CFP2: dxs (B6YRV5)
- Azorhizobium caulinodans (strain ATCC 43989 / DSM 5975 / JCM 20966 / LMG 6465 / NBRC 14845 / NCIMB 13405 / ORS 571): dxs (A8IBS1)
- Bacillus anthracis: dxs (Q81M54)
- Bacillus anthracis (strain A0248): dxs (C3P7V6)
- Bacillus anthracis (strain CDC 684 / NRRL 3495): dxs (C3LJV1)
- Bacillus cereus (strain AH187): dxs (B7HNU0)
- Bacillus cereus (strain AH820): dxs (B7JM28)
- Bacillus cereus (strain ATCC 10987 / NRS 248): dxs (Q731B7)
- Bacillus cereus (strain ATCC 14579 / DSM 31 / CCUG 7414 / JCM 2152 / NBRC 15305 / NCIMB 9373 / NCTC 2599 / NRRL B-3711): dxs (Q818R9)
- Bacillus cereus (strain B4264): dxs (B7HB48)
- Bacillus cereus (strain G9842): dxs (B7IXG8)
- Bacillus cereus (strain ZK / E33L): dxs (Q635A7)
- Bacillus cytotoxicus (strain DSM 22905 / CIP 110041 / 391-98 / NVH 391-98): dxs (A7GSJ5)
- Bacillus licheniformis (strain ATCC 14580 / DSM 13 / JCM 2505 / CCUG 7422 / NBRC 12200 / NCIMB 9375 / NCTC 10341 / NRRL NRS-1264 / Gibson 46): dxs (Q65HJ2)
- Bacillus mycoides (strain KBAB4) (Bacillus weihenstephanensis): dxs (A9VGD1)
- Bacillus pumilus (strain SAFR-032): dxs (A8FF11)
- Bacillus subtilis (strain 168): dxs (P54523)
- Bacillus thuringiensis subsp. konkukian (strain 97-27): dxs (Q6HDY8)
- Bacillus velezensis (strain DSM 23117 / BGSC 10A6 / LMG 26770 / FZB42) (Bacillus amyloliquefaciens subsp. plantarum): dxs (A7Z6J5)
- Bacteroides fragilis (strain ATCC 25285 / DSM 2151 / CCUG 4856 / JCM 11019 / LMG 10263 / NCTC 9343 / Onslow / VPI 2553 / EN-2): dxs (Q5LH44)
- Bacteroides fragilis (strain YCH46): dxs (Q64Y02)
- Bacteroides thetaiotaomicron (strain ATCC 29148 / DSM 2079 / JCM 5827 / CCUG 10774 / NCTC 10582 / VPI-5482 / E50): dxs (Q8A0C2)
- Bartonella bacilliformis (strain ATCC 35685 / KC583 / Herrer 020/F12,63): dxs (A1URW6)
- Bartonella henselae (strain ATCC 49882 / DSM 28221 / CCUG 30454 / Houston 1) (Rochalimaea henselae): dxs (Q6G4D1)
- Bartonella quintana (strain Toulouse) (Rochalimaea quintana): dxs (Q6G0D4)
- Bartonella tribocorum (strain DSM 28219 / CCUG 45778 / CIP 105476 / IBS 506): dxs (A9IQP2)
- Baumannia cicadellinicola subsp. Homalodisca coagulata: dxs (Q1LTI9)
- Beijerinckia indica subsp. indica (strain ATCC 9039 / DSM 1715 / NCIMB 8712): dxs (B2IDK3)
- Blochmanniella floridana: dxs (Q7VRH9)
- Blochmanniella pennsylvanica (strain BPEN): dxs (Q493G7)
- Bordetella avium (strain 197N): dxs (Q2KZ15)
- Bordetella bronchiseptica (strain ATCC BAA-588 / NCTC 13252 / RB50) (Alcaligenes bronchisepticus): dxs (Q7WL37)
- Bordetella parapertussis (strain 12822 / ATCC BAA-587 / NCTC 13253): dxs (Q7W7Q0)
- Bordetella pertussis (strain Tohama I / ATCC BAA-589 / NCTC 13251): dxs (Q7VV87)
- Bordetella petrii (strain ATCC BAA-461 / DSM 12804 / CCUG 43448 / CIP 107267 / Se-1111R): dxs (A9ITB0)
- Bradyrhizobium diazoefficiens (strain JCM 10833 / BCRC 13528 / IAM 13628 / NBRC 14792 / USDA 110): dxs (Q89RW1)
- Bradyrhizobium sp. (strain BTAi1 / ATCC BAA-1182): dxs (A5EEQ0)
- Bradyrhizobium sp. (strain ORS 278): dxs (A4YQ36)
- Brevibacillus brevis (strain 47 / JCM 6285 / NBRC 100599): dxs (C0ZC10)
- Brucella abortus (strain 2308): dxs (Q2YMF0)
- Brucella abortus (strain S19): dxs (B2S9T6)
- Brucella abortus biovar 1 (strain 9-941): dxs (Q57ET1)
- Brucella anthropi (strain ATCC 49188 / DSM 6882 / CCUG 24695 / JCM 21032 / LMG 3331 / NBRC 15819 / NCTC 12168 / Alc 37) (Ochrobactrum anthropi): dxs (A6WWC4)
- Brucella canis (strain ATCC 23365 / NCTC 10854 / RM-666): dxs (A9M8W0)
- Brucella melitensis biotype 1 (strain ATCC 23456 / CCUG 17765 / NCTC 10094 / 16M): dxs (Q8YFM2)
- Brucella melitensis biotype 2 (strain ATCC 23457): dxs (C0RHE3)
- Brucella ovis (strain ATCC 25840 / 63/290 / NCTC 10512): dxs (A5VP09)
- Brucella suis (strain ATCC 23445 / NCTC 10510): dxs (B0CKC0)
- Brucella suis biovar 1 (strain 1330): dxs (Q8G292)
- Buchnera aphidicola subsp. Acyrthosiphon pisum (strain 5A): dxs (B8D9P1)
- Buchnera aphidicola subsp. Acyrthosiphon pisum (strain APS) (Acyrthosiphon pisum symbiotic bacterium): dxs (P57536)
- Buchnera aphidicola subsp. Acyrthosiphon pisum (strain Tuc7): dxs (B8D7Z3)
- Buchnera aphidicola subsp. Schizaphis graminum (strain Sg): dxs (Q8K9A1)
- Burkholderia ambifaria (strain ATCC BAA-244 / DSM 16087 / CCUG 44356 / LMG 19182 / AMMD) (Burkholderia cepacia (strain AMMD)): dxs (Q0BAL8)
- Burkholderia ambifaria (strain MC40-6): dxs (B1Z1G2)
- Burkholderia cenocepacia (strain ATCC BAA-245 / DSM 16553 / LMG 16656 / NCTC 13227 / J2315 / CF5610) (Burkholderia cepacia (strain J2315)): dxs (B4EN29)
- Burkholderia cenocepacia (strain HI2424): dxs (A0AYZ0)
- Burkholderia lata (strain ATCC 17760 / DSM 23089 / LMG 22485 / NCIMB 9086 / R18194 / 383): dxs (Q393P4)
- Burkholderia mallei (strain ATCC 23344): dxs (Q62DU1)
- Burkholderia orbicola (strain AU 1054): dxs (Q1BLY7)
- Burkholderia orbicola (strain MC0-3): dxs (B1K3S9)
- Burkholderia pseudomallei (strain 1106a): dxs (A3P7W4)
- Burkholderia pseudomallei (strain 1710b): dxs (Q3JKA3)
- Burkholderia pseudomallei (strain 668): dxs (A3NMF6)
- Burkholderia pseudomallei (strain K96243): dxs (Q63JF4)
- Burkholderia thailandensis (strain ATCC 700388 / DSM 13276 / CCUG 48851 / CIP 106301 / E264): dxs (Q2T7N5)
- Caldanaerobacter subterraneus subsp. tengcongensis (strain DSM 15242 / JCM 11007 / NBRC 100824 / MB4) (Thermoanaerobacter tengcongensis): dxs (Q8RAC5)
- Campylobacter fetus subsp. fetus (strain 82-40): dxs (A0RMN5)
- Campylobacter hominis (strain ATCC BAA-381 / DSM 21671 / CCUG 45161 / LMG 19568 / NCTC 13146 / CH001A): dxs (A7I2V7)
- Campylobacter jejuni (strain RM1221): dxs (Q5HWF0)
- Campylobacter jejuni subsp. doylei (strain ATCC BAA-1458 / RM4099 / 269.97): dxs (A7H552)
- Campylobacter jejuni subsp. jejuni serotype O:2 (strain ATCC 700819 / NCTC 11168): dxs (Q9PIH8)
- Campylobacter jejuni subsp. jejuni serotype O:23/36 (strain 81-176): dxs (A1VY40)
- Campylobacter jejuni subsp. jejuni serotype O:6 (strain 81116 / NCTC 11828): dxs (A8FKB0)
- Cannabis sativa (Hemp) (Marijuana): DXS1 (A0A7J6EK66), DXS2 (A0A803PDZ0)
- Capsicum annuum (Capsicum pepper): TKT2 (O78328)
- Carboxydothermus hydrogenoformans (strain ATCC BAA-161 / DSM 6008 / Z-2901): dxs (Q3AAN0)
- Caulobacter sp. (strain K31): dxs (B0T3X7)
- Caulobacter vibrioides (strain ATCC 19089 / CIP 103742 / CB 15) (Caulobacter crescentus): dxs (Q9A6M5)
- Caulobacter vibrioides (strain NA1000 / CB15N) (Caulobacter crescentus): dxs (B8GXC4)
- Cellvibrio japonicus (strain Ueda107) (Pseudomonas fluorescens subsp. cellulosa): dxs (B3PF22)
- Cereibacter sphaeroides (strain ATCC 17023 / DSM 158 / JCM 6121 / CCUG 31486 / LMG 2827 / NBRC 12203 / NCIMB 8253 / ATH 2.4.1.) (Rhodobacter sphaeroides): dxs1 (Q3J1A8), dxs2 (Q3IYR6)
- Chelativorans sp. (strain BNC1): dxs (Q11KE0)
- Chlamydia abortus (strain DSM 27085 / S26/3) (Chlamydophila abortus): dxs (Q5L6H4)
- Chlamydia caviae (strain ATCC VR-813 / DSM 19441 / 03DC25 / GPIC) (Chlamydophila caviae): dxs (Q823V1)
- Chlamydia felis (strain Fe/C-56) (Chlamydophila felis): dxs (Q253R7)
- Chlamydia muridarum (strain MoPn / Nigg): dxs (Q9PK62)
- Chlamydia pneumoniae (Chlamydophila pneumoniae): dxs (Q9Z6J9)
- Chlamydia trachomatis serovar A (strain ATCC VR-571B / DSM 19440 / HAR-13): dxs (Q3KM28)
- Chlamydia trachomatis serovar D (strain ATCC VR-885 / DSM 19411 / UW-3/Cx): dxs (O84335)
- Chlamydia trachomatis serovar L2 (strain ATCC VR-902B / DSM 19102 / 434/Bu): dxs (B0B7P9)
- Chlamydia trachomatis serovar L2b (strain UCH-1/proctitis): dxs (B0BBW4)
- Chlorobaculum tepidum (strain ATCC 49652 / DSM 12025 / NBRC 103806 / TLS) (Chlorobium tepidum): dxs (Q8KFI9)
- Chlorobium luteolum (strain DSM 273 / BCRC 81028 / 2530) (Pelodictyon luteolum): dxs (Q3B5P3)
- Chlorobium phaeovibrioides (strain DSM 265 / 1930) (Prosthecochloris vibrioformis (strain DSM 265)): dxs (A4SDG1)
- Chromobacterium violaceum (strain ATCC 12472 / DSM 30191 / JCM 1249 / CCUG 213 / NBRC 12614 / NCIMB 9131 / NCTC 9757 / MK): dxs (Q7NUK5)
- Chromohalobacter israelensis (strain ATCC BAA-138 / DSM 3043 / CIP 106854 / NCIMB 13768 / 1H11) (Chromohalobacter salexigens): dxs (Q1R1E5)
- Citrobacter koseri (strain ATCC BAA-895 / CDC 4225-83 / SGSC4696): dxs (A8AK34)
- Clavibacter sepedonicus (Clavibacter michiganensis subsp. sepedonicus): dxs (B0RC26)
- Clostridioides difficile (strain 630) (Peptoclostridium difficile): dxs (Q18B68)
- Clostridium acetobutylicum (strain ATCC 824 / DSM 792 / JCM 1419 / IAM 19013 / LMG 5710 / NBRC 13948 / NRRL B-527 / VKM B-1787 / 2291 / W): dxs (Q97HD5)
- Clostridium beijerinckii (strain ATCC 51743 / NCIMB 8052) (Clostridium acetobutylicum): dxs (A6LU48)
- Clostridium botulinum (strain Alaska E43 / Type E3): dxs (B2V4R3)
- Clostridium botulinum (strain Eklund 17B / Type B): dxs (B2TRM5)
- Clostridium kluyveri (strain ATCC 8527 / DSM 555 / NBRC 12016 / NCIMB 10680 / K1): dxs (A5N7J2)
- Clostridium kluyveri (strain NBRC 12016): dxs (B9E104)
- Clostridium novyi (strain NT): dxs (A0Q0A4)
- Clostridium perfringens (strain 13 / Type A): dxs (Q8XJE1)
- Clostridium perfringens (strain ATCC 13124 / DSM 756 / JCM 1290 / NCIMB 6125 / NCTC 8237 / Type A): dxs (Q0TPD8)
- Clostridium perfringens (strain SM101 / Type A): dxs (Q0SS05)
- Clostridium tetani (strain Massachusetts / E88): dxs (Q894H0)
- Colwellia psychrerythraea (strain 34H / ATCC BAA-681) (Vibrio psychroerythus): dxs (Q487D3)
- Corynebacterium diphtheriae (strain ATCC 700971 / NCTC 13129 / Biotype gravis): dxs (Q6NGV3)
- Corynebacterium efficiens (strain DSM 44549 / YS-314 / AJ 12310 / JCM 11189 / NBRC 100395): dxs (Q8FPI2)
- Corynebacterium glutamicum (strain ATCC 13032 / DSM 20300 / JCM 1318 / BCRC 11384 / CCUG 27702 / LMG 3730 / NBRC 12168 / NCIMB 10025 / NRRL B-2784 / 534): dxs (Q8NPB2)
- Corynebacterium glutamicum (strain R): dxs (A4QEQ9)
- Corynebacterium jeikeium (strain K411): dxs (Q4JVB5)
- Crocosphaera subtropica (strain ATCC 51142 / BH68) (Cyanothece sp. (strain ATCC 51142)): dxs (B1WWM7)
- Cronobacter sakazakii (strain ATCC BAA-894) (Enterobacter sakazakii): dxs (A7MFG0)
- Cupriavidus metallidurans (strain ATCC 43123 / DSM 2839 / NBRC 102507 / CH34) (Ralstonia metallidurans): dxs (Q1LK34)
- Cupriavidus necator (strain ATCC 17699 / DSM 428 / KCTC 22496 / NCIMB 10442 / H16 / Stanier 337) (Ralstonia eutropha): dxs (Q0K860)
- Cupriavidus pinatubonensis (strain JMP 134 / LMG 1197) (Cupriavidus necator (strain JMP 134)): dxs (Q474C2)
- Cupriavidus taiwanensis (strain DSM 17343 / BCRC 17206 / CCUG 44338 / CIP 107171 / LMG 19424 / R1) (Ralstonia taiwanensis (strain LMG 19424)): dxs (B3R5H4)
- Cutibacterium acnes (strain DSM 16379 / KPA171202) (Propionibacterium acnes): dxs (Q6A8V3)
- Cyanothece sp. (strain PCC 7425 / ATCC 29141): dxs (B8HWL8)
- Cytophaga hutchinsonii (strain ATCC 33406 / DSM 1761 / CIP 103989 / NBRC 15051 / NCIMB 9469 / D465): dxs (Q11NY7)
- Dechloromonas aromatica (strain RCB): dxs (Q47BJ0)
- Dehalococcoides mccartyi (strain ATCC BAA-2100 / JCM 16839 / KCTC 5957 / BAV1): dxs (A5FRB9)
- Dehalococcoides mccartyi (strain ATCC BAA-2266 / KCTC 15142 / 195) (Dehalococcoides ethenogenes (strain 195)): dxs (Q3Z8G9)
- Dehalococcoides mccartyi (strain CBDB1): dxs (Q3ZXC2)
- Deinococcus geothermalis (strain DSM 11300 / CIP 105573 / AG-3a): dxs (Q1IZP0)
- Deinococcus radiodurans (strain ATCC 13939 / DSM 20539 / JCM 16871 / CCUG 27074 / LMG 4051 / NBRC 15346 / NCIMB 9279 / VKM B-1422 / R1): dxs (Q9RUB5)
- Desulfitobacterium hafniense (strain DSM 10664 / DCB-2): dxs (B8FQ45)
- Desulfitobacterium hafniense (strain Y51): dxs (Q24V05)
- Desulforudis audaxviator (strain MP104C): dxs (B1I3J6)
- Desulfotalea psychrophila (strain LSv54 / DSM 12343): dxs (Q6AJQ1)
- Dictyoglomus thermophilum (strain ATCC 35947 / DSM 3960 / H-6-12): dxs (B5YE06)
- Dictyoglomus turgidum (strain DSM 6724 / Z-1310): dxs (B8E247)
- Ectopseudomonas mendocina (strain ymp) (Pseudomonas mendocina): dxs (A4XZ25)
- Edwardsiella ictaluri (strain 93-146): dxs (C5BCH9)
- Enterobacter sp. (strain 638): dxs (A4W791)
- Erwinia tasmaniensis (strain DSM 17950 / CFBP 7177 / CIP 109463 / NCPPB 4357 / Et1/99): dxs (B2VHS3)
- Erythrobacter litoralis (strain HTCC2594): dxs (Q2N6U5)
- Escherichia coli (strain 55989 / EAEC): dxs (B7L654)
- Escherichia coli (strain ATCC 8739 / DSM 1576 / NBRC 3972 / NCIMB 8545 / WDCM 00012 / Crooks): dxs (B1J029)
- Escherichia coli (strain K12 / DH10B): dxs (B1XF08)
- Escherichia coli (strain K12 / MC4100 / BW2952): dxs (C4ZTH7)
- Escherichia coli (strain K12): dxs (P77488)
- Escherichia coli (strain SE11): dxs (B6HZM1)
- Escherichia coli (strain SMS-3-5 / SECEC): dxs (B1LJH0)
- Escherichia coli (strain UTI89 / UPEC): dxs (Q1RFC0)
- Escherichia coli O127:H6 (strain E2348/69 / EPEC): dxs (B7UJP3)
- Escherichia coli O139:H28 (strain E24377A / ETEC): dxs (A7ZIH3)
- Escherichia coli O157:H7: dxs (Q8XE76)
- Escherichia coli O157:H7 (strain EC4115 / EHEC): dxs (B5Z3S5)
- Escherichia coli O17:K52:H18 (strain UMN026 / ExPEC): dxs (B7N8X3)
- Escherichia coli O1:K1 / APEC: dxs (A1A890)
- Escherichia coli O45:K1 (strain S88 / ExPEC): dxs (B7MD78)
- Escherichia coli O6:H1 (strain CFT073 / ATCC 700928 / UPEC): dxs (Q8FKB9)
- Escherichia coli O6:K15:H31 (strain 536 / UPEC): dxs (Q0TKM1)
- Escherichia coli O7:K1 (strain IAI39 / ExPEC): dxs (B7NJ77)
- Escherichia coli O8 (strain IAI1): dxs (B7M3Q9)
- Escherichia coli O81 (strain ED1a): dxs (B7MQD5)
- Escherichia coli O9:H4 (strain HS): dxs (A7ZX72)
- Escherichia fergusonii (strain ATCC 35469 / DSM 13698 / CCUG 18766 / IAM 14443 / JCM 21226 / LMG 7866 / NBRC 102419 / NCTC 12128 / CDC 0568-73): dxs (B7LMG7)
- Exiguobacterium artemiae (strain DSM 17290 / CCUG 55495 / CIP 109462 / JCM 13490 / 255-15) (Exiguobacterium sibiricum): dxs (B1YLQ5)
- Francisella philomiragia subsp. philomiragia (strain ATCC 25017 / CCUG 19701 / FSC 153 / O#319-036): dxs (B0U0B3)
- Francisella tularensis subsp. holarctica (strain FTNF002-00 / FTA): dxs (A7NCA4)
- Francisella tularensis subsp. holarctica (strain LVS): dxs (Q2A3D3)
- Francisella tularensis subsp. holarctica (strain OSU18): dxs (Q0BLU9)
- Francisella tularensis subsp. mediasiatica (strain FSC147): dxs (B2SGK5)
- Francisella tularensis subsp. novicida (strain ATCC 15482 / CCUG 33449 / U112): dxs (A0Q6B9)
- Francisella tularensis subsp. tularensis (strain FSC 198): dxs (Q14HJ1)
- Francisella tularensis subsp. tularensis (strain SCHU S4 / Schu 4): dxs (Q5NG39)
- Francisella tularensis subsp. tularensis (strain WY96-3418): dxs (A4IXW5)
- Frankia casuarinae (strain DSM 45818 / CECT 9043 / HFP020203 / CcI3): dxs (Q2JDD9)
- Fusobacterium nucleatum subsp. nucleatum (strain ATCC 25586 / DSM 15643 / BCRC 10681 / CIP 101130 / JCM 8532 / KCTC 2640 / LMG 13131 / VPI 4355): dxs (Q8R639)
- Geobacillus kaustophilus (strain HTA426): dxs (Q75TB7)
- Geobacillus sp. (strain WCH70): dxs (C5D467)
- Geobacillus thermodenitrificans (strain NG80-2): dxs (A4IQR7)
- Geobacter metallireducens (strain ATCC 53774 / DSM 7210 / GS-15): dxs1 (Q39UB1), dxs2 (Q39RT4)
- Geobacter sulfurreducens (strain ATCC 51573 / DSM 12127 / PCA): dxs1 (Q74FC3), dxs2 (Q74CB0)
- Gillisella ampelina (strain ATCC BAA-846 / DSM 112012 / S4) (Agrobacterium vitis): dxs (B9JSL2)
- Glaesserella parasuis serovar 5 (strain SH0165) (Haemophilus parasuis): dxs (B8F3A4)
- Gloeobacter violaceus (strain ATCC 29082 / PCC 7421): dxs (Q7NP63)
- Gloeothece citriformis (strain PCC 7424) (Cyanothece sp. (strain PCC 7424)): dxs (B7KAF7)
- Gluconobacter oxydans (strain 621H) (Gluconobacter suboxydans): dxs (Q5FUB1)
- Haemophilus ducreyi (strain 35000HP / ATCC 700724): dxs (Q7VNP7)
- Haemophilus influenzae (strain 86-028NP): dxs (Q4QKG6)
- Haemophilus influenzae (strain ATCC 51907 / DSM 11121 / KW20 / Rd): dxs (P45205)
- Haemophilus influenzae (strain PittEE): dxs (A5UC51)
- Haemophilus influenzae (strain PittGG): dxs (A5UEV6)
- Hahella chejuensis (strain KCTC 2396): dxs (Q2SA08)
- Halalkalibacterium halodurans (strain ATCC BAA-125 / DSM 18197 / FERM 7344 / JCM 9153 / C-125) (Bacillus halodurans): dxs (Q9K971)
- Halothermothrix orenii (strain H 168 / OCM 544 / DSM 9562): dxs (B8D2I3)
- Hamiltonella defensa subsp. Acyrthosiphon pisum (strain 5AT): dxs (C4K6M7)
- Helicobacter hepaticus (strain ATCC 51449 / 3B1): dxs (Q7VIJ7)
- Helicobacter pylori (strain ATCC 700392 / 26695) (Campylobacter pylori): dxs (O25121)
- Helicobacter pylori (strain DSM 105292 / G27): dxs (B5ZAB7)
- Helicobacter pylori (strain HPAG1): dxs (Q1CUF6)
- Helicobacter pylori (strain J99 / ATCC 700824) (Campylobacter pylori J99): dxs (Q9ZM94)
- Heliobacterium modesticaldum (strain ATCC 51547 / Ice1): dxs (B0TEJ5)
- Histophilus somni (strain 129Pt) (Haemophilus somnus): dxs (Q0I3G1)
- Histophilus somni (strain 2336) (Haemophilus somnus): dxs (B0UUA4)
- Hyphomonas neptunium (strain ATCC 15444): dxs (Q0C154)
- Idiomarina loihiensis (strain ATCC BAA-735 / DSM 15497 / L2-TR): dxs (Q5QVE8)
- Jannaschia sp. (strain CCS1): dxs1 (Q28WA7), dxs2 (Q28W25)
- Kitasatospora griseola (Streptomyces griseolosporeus): dxs1 (Q9F1V2), dxs2 (Q8VUR8)
- Klebsiella pneumoniae subsp. pneumoniae (strain ATCC 700721 / MGH 78578): dxs (A6T5F3)
- Klebsiella variicola (strain 342) (Klebsiella pneumoniae): dxs (B5Y0X1)
- Kocuria rhizophila (strain ATCC 9341 / DSM 348 / NBRC 103217 / DC2201): dxs (B2GJ56)
- Lachnoclostridium phytofermentans (strain ATCC 700394 / DSM 18823 / ISDg) (Clostridium phytofermentans): dxs (A9KMB8)
- Laribacter hongkongensis (strain HLHK9): dxs (C1DAW8)
- Lawsonia intracellularis (strain PHE/MN1-00): dxs (Q1MRB3)
- Leifsonia xyli subsp. xyli (strain CTCB07): dxs (Q6AFD5)
- Leptospira borgpetersenii serovar Hardjo-bovis (strain JB197): dxs (Q04U59)
- Leptospira borgpetersenii serovar Hardjo-bovis (strain L550): dxs (Q053M2)
- Leptospira interrogans serogroup Icterohaemorrhagiae serovar Lai (strain 56601): dxs (Q8F153)

This is EC 2.2.1.7, 1-deoxy-D-xylulose-5-phosphate synthase.
Other names: 1-deoxy-D-xylulose-5-phosphate pyruvate-lyase (carboxylating); 1-deoxyxylulose-5-phosphate synthase; DXP-synthase
Class: Transferases (EC 2.-.-.-) > Transferring aldehyde or ketonic groups (EC 2.2.-.-) > Transketolases and transaldolases (EC 2.2.1.-)
Comments:
- The enzyme forms part of an alternative nonmevalonate pathway for terpenoid biosynthesis.
- Formerly EC 4.1.3.37. (part 1 of 2)
